Pathway: betaine biosynthesis via choline pathway
Organism: Klebsiella pneumoniae subsp. pneumoniae (strain ATCC 700721 / MGH 78578)

Class: Amine and polyamine biosynthesis

Sub-pathway: betaine aldehyde from choline (cytochrome c reductase route)
Step 1 of 1: Oxygen-dependent choline dehydrogenase, gene betA (KPN78578_05730), UniProt A6T613, EC 1.1.99.1, 1.2.1.8
  choline + A = betaine aldehyde + AH2 [RHEA:17433]
  betaine aldehyde + NAD(+) + H2O = glycine betaine + NADH + 2 H(+) [RHEA:15305]
  Cofactors: FAD
  Evidence for the pathway: by sequence model
